# 5-Methylaminomethyl-2-(Se-phospho)selenouridine in tRNA
KEGG compound C22267

[Properties]
  Formula: C11H19N3O11P2Se(C5H8O6PR)n(C5H8O6PR)n

[Reactions]
  Selenophosphoric acid + 5-Methylaminomethyl-2-(S-geranyl)thiouridine in tRNA <=> 5-Methylaminomethyl-2-(Se-phospho)selenouridine in tRNA + (2E)-3,7-Dimethylocta-2,6-diene-1-thiol (R12582, EC 2.9.1.3)
  5-Methylaminomethyl-2-(Se-phospho)selenouridine in tRNA + H2O <=> 5-Methylaminomethyl-2-selenouridine in tRNA + Orthophosphate (R12583, EC 2.9.1.3)

[Comment]
  Generic compound in reaction hierarchy
  hypermodified  uridine located in the wobble position of the anticodon (position 34) of tRNA

[Cross-references]
  PubChem: 405226442
